POU4F3 (POU class 4 homeobox 3)
Homo sapiens, CollecTRI2

Regulator class: DNA-binding transcription factor
Content: signed links from curated resources and from text mining of abstracts (ExTRI2); counts in brackets are statements of an increase or a decrease

Activated targets (18):
- ATF4 (activating transcription factor 4): ExTRI2; PMID 35069902
- ATOH1 (atonal bHLH transcription factor 1): ExTRI2; PMID 36420143, 37356371
- BDNF (brain derived neurotrophic factor): ExTRI2, GOA (4 up, 0 down); PMID 15465029
- C5 (complement C5): ExTRI2; PMID 24586731
- DDIT3 (DNA damage inducible transcript 3): ExTRI2; PMID 35069902
- EIF2A (eukaryotic translation initiation factor 2A): ExTRI2; PMID 35069902
- EIF2AK3 (eukaryotic translation initiation factor 2 alpha kinase 3): ExTRI2; PMID 35069902
- EREG (epiregulin): ExTRI2; PMID 10526314
- ERN1 (endoplasmic reticulum to nucleus signaling 1): ExTRI2; PMID 35069902
- GFI1 (growth factor independent 1 transcriptional repressor): ExTRI2 (2 up, 0 down); PMID 15254021
- INA (internexin neuronal intermediate filament protein alpha): ExTRI2, GEREDB (3 up, 0 down); PMID 7852360, 8713067
- LHX3 (LIM homeobox 3): ExTRI2, SIGNOR (3 up, 0 down); PMID 17331196
- MYO6 (myosin VI): ExTRI2 (3 up, 0 down); PMID 24535414
- NR2F2 (nuclear receptor subfamily 2 group F member 2): ExTRI2; PMID 25372459
- NTF3 (neurotrophin 3): ExTRI2 (2 up, 0 down); PMID 15465029
- PHGDH (phosphoglycerate dehydrogenase): ExTRI2; PMID 19452222
- RIT2 (Ras like without CAAX 2): GOA; PMID 23805044
- SNAP25 (synaptosome associated protein 25): ExTRI2 (2 up, 0 down); PMID 9037543, 8713067

Repressed targets (1):
- CAPRIN1 (cell cycle associated protein 1): ExTRI2; PMID 21402877

Targets with no sign in the literature, given a positive sign by the database's default rules (3):
- BARHL2 (BarH like homeobox 2): ExTRI2; PMID 19339595
- HBEGF (heparin binding EGF like growth factor): ExTRI2; PMID 26558776
- NR1D1 (nuclear receptor subfamily 1 group D member 1): ExTRI2; PMID 25372459
